MNXR197545: RXN0-5121.c

Reaction: glucosyl-(heptosyl)2-Kdo2-lipid A (MNXM1371609) + ATP (MNXM3) = glucosyl-(heptosyl)2-Kdo2-lipid A-phosphate (MNXM1372557) + H(+) (MNXM1) + ADP (MNXM40333)
Mass and charge balanced.
Compounds:
- glucosyl-(heptosyl)2-Kdo2-lipid A (MNXM1371609; seedM:cpd26538), C130H230N2O56P2, charge -6, SMILES CCCCCCCCCCCCCC(=O)O[C@H](CCCCCCCCCCC)CC(=O)O[C@@H]1[C@@H](NC(=O)C[C@@H](CCCCCCCCCCC)OC(=O)CCCCCCCCCCC)[C@H](OC[C@H]2O[C@H](OP(=O)([O-])[O-])[C@H](NC(=O)C[C@H](O)CCCCCCCCCCC)[C@@H](OC(=O)C[C@H](O)CCCCCCCCCCC)[C@@H]2O)O[C@H](CO[C@]2(C(=O)[O-])C[C@@H](O[C@]3(C(=O)[O-])C[C@@H](O)[C@@H](O)[C@@H]([C@H](O)CO)O3)[C@@H](O[C@H]3O[C@H]([C@@H](O)CO)[C@@H](O)[C@H](O[C@@H]4O[C@H]([C@H](O)CO)[C@@H](O)[C@H](O[C@H]5O[C@H](CO)[C@@H](O)[C@H](O)[C@H]5O)[C@@H]4O)[C@@H]3O)[C@@H]([C@H](O)CO)O2)[C@H]1OP(=O)([O-])[O-]
- ATP (MNXM3; chebi:30616), C10H12N5O13P3, charge -4, SMILES NC1=NC=NC2=C1N=CN2[C@@H]1O[C@H](COP(=O)([O-])OP(=O)([O-])OP(=O)([O-])[O-])[C@@H](O)[C@H]1O
- glucosyl-(heptosyl)2-Kdo2-lipid A-phosphate (MNXM1372557; seedM:cpd26539), C130H229N2O59P3, charge -8, SMILES CCCCCCCCCCCCCC(=O)O[C@H](CCCCCCCCCCC)CC(=O)O[C@@H]1[C@@H](NC(=O)C[C@@H](CCCCCCCCCCC)OC(=O)CCCCCCCCCCC)[C@H](OC[C@H]2O[C@H](OP(=O)([O-])[O-])[C@H](NC(=O)C[C@H](O)CCCCCCCCCCC)[C@@H](OC(=O)C[C@H](O)CCCCCCCCCCC)[C@@H]2O)O[C@H](CO[C@]2(C(=O)[O-])C[C@@H](O[C@]3(C(=O)[O-])C[C@@H](O)[C@@H](O)[C@@H]([C@H](O)CO)O3)[C@@H](O[C@H]3O[C@H]([C@@H](O)CO)[C@@H](OP(=O)([O-])[O-])[C@H](O[C@@H]4O[C@H]([C@H](O)CO)[C@@H](O)[C@H](O[C@H]5O[C@H](CO)[C@@H](O)[C@H](O)[C@H]5O)[C@@H]4O)[C@@H]3O)[C@@H]([C@H](O)CO)O2)[C@H]1OP(=O)([O-])[O-]
- H(+) (MNXM1; mnx:PROTON), H, charge 1, SMILES [H+]
- ADP (MNXM40333; chebi:456216), C10H12N5O10P2, charge -3, SMILES NC1=NC=NC2=C1N=CN2[C@@H]1O[C@H](COP(=O)([O-])OP(=O)([O-])[O-])[C@@H](O)[C@H]1O
EC numbers: 2.7.1.-

The same reaction in each source database:
- ModelSEED rxn26106 (RXN0-5121.c): ATP + glucosyl-(heptosyl)2-Kdo2-lipid A = ADP + H+ + glucosyl-(heptosyl)2-Kdo2-lipid A-phosphate
- ModelSEED rxn26107 (RXN0-5121.p): ATP + glucosyl-(heptosyl)2-Kdo2-lipid A = ADP + H+ + glucosyl-(heptosyl)2-Kdo2-lipid A-phosphate
